Lipopolysaccharide biosynthesis in Brucella ovis (strain ATCC 25840 / 63/290 / NCTC 10512)

Class: Bacterial outer membrane biogenesis

Member: 2-dehydro-3-deoxyphosphooctonate aldolase, gene kdsA (BOV_1093), UniProt A5VQQ8, EC 2.5.1.55
  D-arabinose 5-phosphate + phosphoenolpyruvate + H2O = 3-deoxy-alpha-D-manno-2-octulosonate-8-phosphate + phosphate [RHEA:14053]
  Location: Cytoplasm
  Evidence for the pathway: by sequence model
Member: 3-deoxy-manno-octulosonate cytidylyltransferase, gene kdsB (BOV_0038), UniProt A5VMY8, EC 2.7.7.38
  3-deoxy-alpha-D-manno-oct-2-ulosonate + CTP = CMP-3-deoxy-beta-D-manno-octulosonate + diphosphate [RHEA:23448]
  Location: Cytoplasm
  Function: Activates KDO (a required 8-carbon sugar) for incorporation into bacterial lipopolysaccharide in Gram-negative bacteria.
  Evidence for the pathway: by sequence model
